CYP3A7 (Homo sapiens): relations recorded in Recon X
These relations were computed from reaction records, so a cited paper may support only one of the underlying steps.

CYP3A7 catalyses a step that follows the step catalysed by ACSL1 [PMID 9694844, 9784915]; ACSL3 [PMID 9694844, 9784915]; ACSL4 [PMID 9694844, 9784915]; ACSL5 [PMID 9694844, 9784915]; EPHX1; HSD17B2 [PMID 2722762, 8099587, 9380738, 15579107, 15845858, 15937338 and 3 more]; HSD17B3 [PMID 2722762, 12429500, 15579107, 15845858, 17071532, 17158782]; HSD17B7 [PMID 9380738, 12732193]; SLC27A2 [PMID 9694844, 9784915]; STS [PMID 2668275, 6957717, 10337002, 12038704, 15845858, 15937338 and 3 more].
CYP3A7 catalyses a step that precedes the step catalysed by ACSL1 [PMID 9694844, 9784915]; ACSL3 [PMID 9694844, 9784915]; ACSL4 [PMID 9694844, 9784915]; ACSL5 [PMID 9694844, 9784915]; EPHX1; SLC27A2 [PMID 9694844, 9784915].
CYP3A7 controls consumption of 17beta-estradiol [PMID 9380738]; arachidonate [PMID 8651708]; benzo[a]pyrene; dibenzo[a,l]pyrene; estrone [PMID 10337002, 12038704, 15985487]; testosterone [PMID 2722762, 9644715, 11160876, 15548719, 15579107, 15845858].
CYP3A7 controls production of 11,12-EET [PMID 8651708]; 14,15-EET [PMID 8651708]; 16alpha-hydroxyestrone [PMID 10337002, 12038704]; 2-hydroxy-17beta-estradiol [PMID 9380738]; 5,6-EET [PMID 8651708]; 6beta-hydroxytestosterone [PMID 2722762, 9644715, 11160876, 15548719, 15579107]; 8,9-EET [PMID 8651708]; FAD [PMID 8651708].